IGKV3-11: pathway-derived functional interactions
Reactome functional interaction network. Organism: Homo sapiens.

IGKV3-11 acts on [catalysis, same complex, shared input] VAV2, VAV3.
IGKV3-11 acts on [catalysis] C2, C4A, C4B, GAB2, GRAP2, ITK, LAT, LAT2, LCP2, PRKCQ, RAC1, SHC1, TEC.
IGKV3-11 acts on and is acted on by [activation, catalysis, same complex, shared input] C1QA, C1QB, C1QC.
IGKV3-11 acts on and is acted on by [catalysis, same complex, shared input] BLNK, BTK, CD247, CD3G, CD79A, CD79B, FCGR1A, FCGR2A, FCGR3A, GRB2, IGHD, IGHG1, IGHG2, IGHG3, IGHG4, IGHM, IGHV, IGHV1-2, IGHV1-46, IGHV1-69, IGHV2-5, IGHV2-70, IGHV3-11, IGHV3-13, IGHV3-23, IGHV3-30, IGHV3-33, IGHV3-48, IGHV3-53, IGHV3-7, IGHV3-9, IGHV4-34, IGHV4-39, IGHV4-59, IGHV7-81, IGKC, NCK1, PLCG1, PLCG2, SH3KBP1, SOS1, VAV1.
IGKV3-11 acts on and is acted on by [catalysis, shared input] IGKV1-12, IGKV1-16, IGKV1-17, IGKV1-33, IGKV1-39, IGKV1-5, IGKV1D-12, IGKV1D-16, IGKV2-29, IGKV2-30, IGKV2D-28, IGKV2D-30, IGKV2D-40, IGKV3-15, IGKV3-20, IGKV3D-20, IGKV4-1, IGKV5-2, IGLC1, IGLC2, IGLC3, IGLC6, IGLC7, IGLV, IGLV1-40, IGLV1-44, IGLV1-47, IGLV1-51, IGLV2-11, IGLV2-14, IGLV2-23, IGLV2-8, IGLV3-1, IGLV3-19, IGLV3-21, IGLV3-25, IGLV3-27, IGLV6-57, IGLV7-43, V1-11, V1-13, V1-16, V1-20, V1-3, V1-5, V1-7, V1-9, V2-11, V2-15, V2-17, V2-19, V2-8, V3-2, V3-3, V3-4, V4-1, V4-2, V4-6, V5-1, V5-4, V5-6.
IGKV3-11 inhibits (-) and is acted on by [catalysis, inhibition, same complex] LYN.
IGKV3-11 inhibits (-) and is acted on by [catalysis, inhibition] BLK, FYN.
IGKV3-11 is acted on by [activation] CRP.
IGKV3-11 is acted on by [catalysis, inhibition, same complex, shared input] SYK.
IGKV3-11 is acted on by [catalysis] FGR, HCK, SRC, YES1.
IGKV3-11 is functionally linked, without direction, to [same complex, same reaction, shared input] CD22, PTPN6.
IGKV3-11 is functionally linked, without direction, to [same complex, shared input] CRK, DOCK1, ELMO1, ELMO2, FCAMR, FCER1A, FCER1G, FCGR2B, MS4A2, PIK3CA, PIK3CB, PIK3R1, PIK3R2, SERPING1.
IGKV3-11 is functionally linked, without direction, to [same complex] AMBP, C1R, C1S, IGHA1, IGHA2, IGHE, JCHAIN.
IGKV3-11 is functionally linked, without direction, to [shared input] ACTR2, ACTR3, ARPC1A, ARPC1B, ARPC2, ARPC3, ARPC4, ARPC5, MYH2, MYO1C.